One subsystem of Curated model of A. baumannii ATCC 19606 (BioModels MODEL2406250008), a genome-scale metabolic model of Acinetobacter baumannii ATCC 19606 = CIP 70.34 = JCM 6841: 1 reaction and 8 genes.

1. synthesis of eicosanoyl-[acyl-carrier protein], EC 1.1.1.100, 1.3.1.9, 2.3.1.41, 2.3.1.180, 4.2.1.-
   Acetyl-[acyl-carrier protein] + 9 Malonyl-[acyl-carrier protein] + 18 NADPH → 18 NADP+ + Eicosanoyl-[acyl-carrier protein] + 9 CO2 + 9 Acyl-carrier protein  (cytoplasm)
   Genes: PROKKA_03462 and PROKKA_00604 and (PROKKA_03267 or PROKKA_02588 or PROKKA_02772 or PROKKA_00377) and PROKKA_00091 and PROKKA_02657

Subsystem: Fatty acid biosynthesis (eicosanoic acid